Compound: Plumericin
KEGG compound C09796

[Properties]
Formula: C15H14O6
Exact mass: 290.0790
Mol weight: 290.27

[Classification]
Phytochemical compounds > Terpenoids > Monoterpenoids (C10) > Iridoids

[Cross-references]
CAS: 77-16-7
PubChem: 11984
KNApSAcK: C00003095
NIKKAJI: J152.076H
